Target: CBS
Organism: Homo sapiens
Identifier: P35520
Protein name: Cystathionine beta-synthase

Regulation collected from pathway and interaction resources:
PRKG1 (cGMP-dependent protein kinase 1) acts on CBS [PhosphoSite, iPTMnet; PMID 26368121, 27509878]
MYC (Myc proto-oncogene protein) activates CBS [SPIKE; PMID 17093053]
SP1 (Transcription factor Sp1) activates CBS [SPIKE; PMID 14670973]
SP1 (Transcription factor Sp1) induces transcription of CBS [ExTRI, SIGNOR, TRRUST, DoRothEA confidence D; PMID 11415440, 12427542, 14670973, 20392694]
SP3 (Transcription factor Sp3) induces transcription of CBS [ExTRI, SIGNOR, TRRUST, DoRothEA confidence D; PMID 11415440, 12427542]
MYC (Myc proto-oncogene protein) induces transcription of CBS [DoRothEA-A, HOCOMOCO, HTRI, HTRIdb, RegNetwork, TRED, DoRothEA confidence A; PMID 12695333]
NFYA (Nuclear transcription factor Y subunit alpha) induces transcription of CBS [ExTRI, SIGNOR, TRRUST, DoRothEA confidence D; PMID 12427542]
USF1 (Upstream stimulatory factor 1) induces transcription of CBS [SIGNOR; PMID 12427542]
Transcription factors without a cited paper, each regulates transcription of CBS: E2F1 [PAZAR, RegNetwork, TRED, DoRothEA confidence A]
hsa-miR-376a-3p targets the mRNA of CBS [miRTarBase; PMID 32532171]
hsa-miR-4317 targets the mRNA of CBS [miRTarBase; PMID 33318876]
Phosphorylation at Ser227 by PRKG1 [PhosphoSite]
Phosphorylation at Ser525 by PRKG1 [PhosphoSite]
Binding partners, no direction known: CBS [BioGRID, HINT, HPRD, IntAct, Lit-BM-17; PMID 11173483, 11483494, 12173932, 24043838, 25197074, 25336647, 25502805, 28421128, 35864237, 37949228, 38575566, 16189514, 19447967, 21900206, 25416956, 31515488]; FXR2 [HPRD, IntAct, SPIKE; PMID 16189514, 21653829, 31515488, 16713569]; HID1 [HPRD, SPIKE; PMID 16189514]; PIAS2 [HINT, HuRI; PMID 35914814]; UBE2I [HINT, Lit-BM-17; PMID 17087506, 35914814]; VTA1 [HPRD, SPIKE; PMID 16189514]; ZMYM5 [HINT, HuRI; PMID 35914814]

Intercellular roles and location: intracellular, receptor